SYK: pathway-derived functional interactions
Reactome functional interaction network. Organism: Homo sapiens.

- SYK acts on [activation, catalysis, same complex, same reaction, shared input] VAV2.
- SYK acts on [activation, catalysis, same complex, shared input] ITK, SHC1, VAV3.
- SYK acts on [activation, catalysis, same complex] LAT.
- SYK acts on [activation, catalysis] LAT2.
- SYK acts on [activation, same complex, shared input] PIK3CA, PIK3R1.
- SYK acts on [activation, same reaction] CD19.
- SYK acts on [activation] BCAR1, CBL, CBLB, FER, HCLS1, MAPK11, MAPK14, NFKB1, NFKBIA, PLA2G4A, PTK2, PTK2B, RELA, SNCA, SPHK1.
- SYK acts on [catalysis, inhibition, same complex, shared input] CD79A, CD79B, IGHD, IGHM, IGHV, IGHV1-2, IGHV1-46, IGHV1-69, IGHV2-5, IGHV2-70, IGHV3-11, IGHV3-13, IGHV3-23, IGHV3-30, IGHV3-33, IGHV3-48, IGHV3-53, IGHV3-7, IGHV3-9, IGHV4-34, IGHV4-39, IGHV4-59, IGHV7-81, IGKC, IGKV1-12, IGKV1-16, IGKV1-17, IGKV1-33, IGKV1-39, IGKV1-5, IGKV1D-12, IGKV1D-16, IGKV2-29, IGKV2-30, IGKV2D-28, IGKV2D-30, IGKV2D-40, IGKV3-11, IGKV3-15, IGKV3-20, IGKV3D-20, IGKV4-1, IGKV5-2, IGLC1, IGLC2, IGLC3, IGLC6, IGLC7, IGLV, IGLV1-40, IGLV1-44, IGLV1-47, IGLV1-51, IGLV2-11, IGLV2-14, IGLV2-23, IGLV2-8, IGLV3-1, IGLV3-19, IGLV3-21, IGLV3-25, IGLV3-27, IGLV6-57, IGLV7-43.
- SYK acts on [catalysis, same complex, shared input] GAB2.
- SYK acts on [catalysis, shared input] RPS27A, UBA52, UBB, UBC, UBE2D1, UBE2D2, UBE2D3.
- SYK acts on [catalysis] GRAP2, KRAS, LCP2, RAC1, TEC.
- SYK acts on and is acted on by [activation, catalysis, same complex, same reaction, shared input] VAV1.
- SYK acts on and is acted on by [activation, catalysis, same complex, shared input] GRB2, PLCG2, SOS1.
- SYK acts on and is acted on by [activation] KLRG1.
- SYK acts on and is acted on by [catalysis, same complex, shared input] BLNK, CD247, CD3G, CSF3, CSF3R, FCGR1A, FCGR2A, FCGR3A, HCK, IGHG1, IGHG2, IGHG3, IGHG4, JAK1, JAK2, LYN, NCK1, PLCG1, SH3KBP1, TYK2, V1-11, V1-13, V1-16, V1-20, V1-3, V1-5, V1-7, V1-9, V2-11, V2-15, V2-17, V2-19, V2-8, V3-2, V3-3, V3-4, V4-1, V4-2, V4-6, V5-1, V5-4, V5-6.
- SYK acts on and is inhibited (-) by [activation, inhibition] INPP5D.
- SYK inhibits (-) [inhibition] FOS, JUN.
- SYK inhibits (-) and is acted on by [activation, inhibition] MAPK8.
- SYK is acted on by [activation, catalysis, inhibition, same complex, shared input] BTK.
- SYK is acted on by [activation, same complex, shared input] ITGB3.
- SYK is acted on by [activation, same reaction] ITGAV, SPP1.
- SYK is acted on by [activation] TBXA2R.
- SYK is acted on by [catalysis, inhibition, same complex, shared input] STAT1, STAT3, STAT5A, STAT5B.
- SYK is acted on by [catalysis, same complex, shared input] FYN, SRC.
- SYK is acted on by [catalysis, same complex] FGR, YES1.
- SYK is acted on by [expression control] SPI1.
- SYK is functionally linked, without direction, to [activation, inhibition, same complex, shared input] PTPN11.
- SYK is functionally linked, without direction, to [same complex, same reaction, shared input] SOCS1, SOCS3.
- SYK is functionally linked, without direction, to [same complex, shared input] APBB1IP, B2M, CD72, CLEC1B, CLEC4E, CLEC6A, CLEC7A, CRK, CSF2, CSF2RA, CSF2RB, CUL5, DOCK1, ELMO1, ELMO2, ELOB, ELOC, FAS, FASLG, FCER1A, FCER1G, FGA, FGB, FGG, FLT3, FLT3LG, FN1, GP6, HLA-E, IGHE, IL2, IL2RA, IL2RB, IL2RG, ITGA2B, JAK3, KLRC2, KLRD1, KLRK1, LCK, MS4A2, PDPN, PIK3CB, PIK3R2, RAP1A, RAP1B, RNF7, TLN1, TREM2, TYROBP, VWF, WIPF1.
- SYK is functionally linked, without direction, to [same complex] BLK.
- SYK is inhibited by (-) [inhibition, shared input] PTPN6.
- SYK is inhibited by (-) [inhibition] CD22, IBTK, MPIG6B, SH3BP5.